avm28, Cytochrome P450 (MITE MITE0000299; uniprot UPI001C228B40, genpept UWU44317.1)

One of two Cytochrome P450s in BGC MZ209415.1 synthesizing atrovimycin

Reaction 1: hydroxylation. Phe β-hydroxylation tailoring enzyme in atrovimycin biosynthesis
  C/C=C/[C@H](O)[C@H](O)c1ccccc1/C=C/C(=O)N[C@@H]1C(=O)N[C@@H](CO)C(=O)N[C@H](CC(C)C)C(=O)N[C@@H](Cc2ccccc2)C(=O)N[C@@H](CO)C(=O)N[C@H]([C@@H](C)O)C(=O)N[C@H](CO)C(=O)N[C@H](c2ccc(O)cc2)C(=O)N[C@@H](C(C)C)C(=O)N[C@H](CC(C)C)C(=O)O[C@H]1C => CC=C[C@H](O)[C@H](O)c1ccccc1C=CC(=O)N[C@@H]1C(=O)N[C@@H](CO)C(=O)N[C@H](CC(C)C)C(=O)N[C@@H]([C@H](O)c2ccccc2)C(=O)N[C@@H](CO)C(=O)N[C@H]([C@@H](C)O)C(=O)N[C@H](CO)C(=O)N[C@H](c2ccc(O)cc2)C(=O)N[C@@H](C(C)C)C(=O)N[C@H](CC(C)C)C(=O)O[C@H]1C (atrovimycin B) [intermediate]
  reaction SMARTS: [#6:1]-[#6:2]=[#6:3]-[#6@@:4](-[#6@@:6](-[#6:8]1:[#6:13](-[#6:14]=[#6:15]-[#6:16](-[#7:18]\[#6@:19]2-[#6@:94](\[#6:95])-[#8:93]-[#6:91](=[#8:92])-[#6@@:86](\[#6:87]-[#6:88](-[#6:90])-[#6:89])-[#7:85]-[#6:83](=[#8:84])-[#6@:79](/[#6:80](-[#6:81])-[#6:82])-[#7:78]-[#6:76](=[#8:77])-[#6@@:68](\[#6:69]3:[#6:75]:[#6:74]:[#6:72](-[#8:73]):[#6:71]:[#6:70]:3)-[#7:67]-[#6:65](=[#8:66])-[#6@@:62](/[#6:63]-[#8:64])-[#7:61]-[#6:59](=[#8:60])-[#6@@:55](-[#6@:56](-[#8:58])/[#6:57])/[#7:54]-[#6:52](=[#8:53])-[#6@:49](\[#6:50]-[#8:51])-[#7:48]-[#6:46](=[#8:47])-[#6@:37](\[#6:38]-[#6:40]3:[#6:45]:[#6:44]:[#6:43]:[#6:42]:[#6:41]:3)-[#7:36]-[#6:34](=[#8:35])-[#6@@:29](/[#6:30]-[#6:31](-[#6:32])-[#6:33])-[#7:28]-[#6:26](=[#8:27])-[#6@:23](\[#6:24]-[#8:25])-[#7:22]-[#6:20]-2=[#8:21])=[#8:17]):[#6:12]:[#6:11]:[#6:10]:[#6:9]:1)/[#8:7])\[#8:5]>>[#6:1]-[#6:2]=[#6:3]-[#6@@:4](-[#6@@:6](-[#6:8]1:[#6:13](-[#6:14]=[#6:15]-[#6:16](-[#7:18]\[#6@:19]2-[#6@:94](\[#6:95])-[#8:93]-[#6:91](=[#8:92])-[#6@@:86](\[#6:87]-[#6:88](-[#6:90])-[#6:89])-[#7:85]-[#6:83](=[#8:84])-[#6@:79](/[#6:80](-[#6:82])-[#6:81])-[#7:78]-[#6:76](=[#8:77])-[#6@@:68](\[#6:69]3:[#6:75]:[#6:74]:[#6:72](-[#8:73]):[#6:71]:[#6:70]:3)-[#7:67]-[#6:65](=[#8:66])-[#6@@:62](/[#6:63]-[#8:64])-[#7:61]-[#6:59](=[#8:60])-[#6@@:55](-[#6@:56](-[#8:58])/[#6:57])/[#7:54]-[#6:52](=[#8:53])-[#6@:49](\[#6:50]-[#8:51])-[#7:48]-[#6:46](=[#8:47])-[#6@:37](-[#6@@:38](-[#6:40]3:[#6:45]:[#6:44]:[#6:43]:[#6:42]:[#6:41]:3)\[#8])\[#7:36]-[#6:34](=[#8:35])-[#6@@:29](/[#6:30]-[#6:31](-[#6:33])-[#6:32])-[#7:28]-[#6:26](=[#8:27])-[#6@:23](\[#6:24]-[#8:25])-[#7:22]-[#6:20]-2=[#8:21])=[#8:17]):[#6:12]:[#6:11]:[#6:10]:[#6:9]:1)/[#8:7])\[#8:5]
  evidence: Knock-out studies; doi:10.1021/acs.orglett.9b00618

References: doi:10.1021/acs.orglett.9b00618